Organism: Bifidobacterium longum (strain NCC 2705)

Sub-pathway: L-valine from pyruvate
Step 2 of 4: Ketol-acid reductoisomerase (NADP(+)) 1, gene ilvC1 (BL0530), UniProt Q8G6V2, EC 1.1.1.86
  (2R)-2,3-dihydroxy-3-methylbutanoate + NADP(+) = (2S)-2-acetolactate + NADPH + H(+) [RHEA:22068]
  (2R,3R)-2,3-dihydroxy-3-methylpentanoate + NADP(+) = (S)-2-ethyl-2-hydroxy-3-oxobutanoate + NADPH + H(+) [RHEA:13493]
  Cofactors: Mg(2+)
  Function: Involved in the biosynthesis of branched-chain amino acids (BCAA). Catalyzes an alkyl-migration followed by a ketol-acid reduction of (S)-2-acetolactate (S2AL) to yield (R)-2,3-dihydroxy-isovalerate. In the isomerase reaction, S2AL is rearranged via a Mg-dependent methyl migration to produce 3-hydroxy-3-methyl-2-ketobutyrate (HMKB). In the reductase reaction, this 2-ketoacid undergoes a metal-dependent reduction by NADPH to yield (R)-2,3-dihydroxy-isovalerate.
  Evidence for the pathway: by sequence model
Step 2 of 4: Ketol-acid reductoisomerase (NADP(+)) 2, gene ilvC2 (BL0531), UniProt Q8G6V1, EC 1.1.1.86
  (2R)-2,3-dihydroxy-3-methylbutanoate + NADP(+) = (2S)-2-acetolactate + NADPH + H(+) [RHEA:22068]
  (2R,3R)-2,3-dihydroxy-3-methylpentanoate + NADP(+) = (S)-2-ethyl-2-hydroxy-3-oxobutanoate + NADPH + H(+) [RHEA:13493]
  Cofactors: Mg(2+)
  Function: Involved in the biosynthesis of branched-chain amino acids (BCAA). Catalyzes an alkyl-migration followed by a ketol-acid reduction of (S)-2-acetolactate (S2AL) to yield (R)-2,3-dihydroxy-isovalerate. In the isomerase reaction, S2AL is rearranged via a Mg-dependent methyl migration to produce 3-hydroxy-3-methyl-2-ketobutyrate (HMKB). In the reductase reaction, this 2-ketoacid undergoes a metal-dependent reduction by NADPH to yield (R)-2,3-dihydroxy-isovalerate.
  Evidence for the pathway: by sequence model
Step 3 of 4: Dihydroxy-acid dehydratase, gene ilvD (BL1788), UniProt Q8G3H2, EC 4.2.1.9
  (2R)-2,3-dihydroxy-3-methylbutanoate => 3-methyl-2-oxobutanoate + H2O [RHEA:24809]
  (2R,3R)-2,3-dihydroxy-3-methylpentanoate => (S)-3-methyl-2-oxopentanoate + H2O [RHEA:27694]
  Cofactors: [2Fe-2S] cluster, Mg(2+)
  Function: Functions in the biosynthesis of branched-chain amino acids. Catalyzes the dehydration of (2R,3R)-2,3-dihydroxy-3-methylpentanoate (2,3-dihydroxy-3-methylvalerate) into 2-oxo-3-methylpentanoate (2-oxo-3-methylvalerate) and of (2R)-2,3-dihydroxy-3-methylbutanoate (2,3-dihydroxyisovalerate) into 2-oxo-3-methylbutanoate (2-oxoisovalerate), the penultimate precursor to L-isoleucine and L-valine, respectively.
  Evidence for the pathway: by sequence model

Pathway: L-valine biosynthesis (amino-acid biosynthesis) in Bifidobacterium longum (strain NCC 2705).
